(-)-Menthyl O-beta-D-glucoside (cpd02459) in ModelSEED biochemistry

formula C16H30O6, charge 0, mass 318.0; SMILES CC(C)[C@@H]1CC[C@@H](C)C[C@H]1O[C@@H]1O[C@H](CO)[C@@H](O)[C@H](O)[C@H]1O; InChIKey GZSDZJZIZBGBON-NZZARTGWSA-N

Synonyms: (-)-menthyl O-beta-glucopyranoside; (-)-menthyl beta-D-glucoside; (1R,2S,5R)-5-methyl-2-(propan-2-yl)cyclohexyl beta-D-glucopyranoside

KEGG C03962; MetaCyc CPD-1910; ChEBI 15411

Formed in:
- UDP-glucose + L-Menthol <=> UDP + H+ + (-)-Menthyl O-beta-D-glucoside (rxn01568, EC 2.4.1.127)
- L-Menthol + UDP-GLUCOSE <=> UDP + H+ + (-)-Menthyl O-beta-D-glucoside (rxn17509, EC 2.4.1.127)